Organism: Homo sapiens
Source: Raredon 2019

Ligand -> receptor pairs (+ joins subunits):
- BMP2 -> ACVR1
- BMP2 -> ACVR2A
- BMP2 -> BMPR1A
- BMP2 -> BMPR2
- BMP4 -> BMPR1A
- BMP4 -> BMPR2
- BMP5 -> BMPR1A
- BMP6 -> ACVR1
- BMP6 -> ACVR2A
- BMP6 -> BMPR1A
- BMP6 -> BMPR1B
- BMP6 -> BMPR2
- RGMA -> NEO1
- BMP7 -> BMPR1A
- BMP7 -> BMPR2
- BMP4 -> BMPR1B

Ligand-side genes: BMP2 (Bone morphogenetic protein 2); BMP4 (Bone morphogenetic protein 4); BMP5 (Bone morphogenetic protein 5); BMP6 (Bone morphogenetic protein 6); BMP7 (Bone morphogenetic protein 7); RGMA (Repulsive guidance molecule A)
Receptor genes: ACVR1 (Activin receptor type-1); ACVR2A (Activin receptor type-2A); BMPR1A (Bone morphogenetic protein receptor type-1A); BMPR1B (Bone morphogenetic protein receptor type-1B); BMPR2 (Bone morphogenetic protein receptor type-2); NEO1 (Neogenin)

Signalling family: BMP